Pathway figure: Among enzyme inhibitors  used in agriculture, glyphosate (N-phosphomethyl glycine) is  remarkable
Paper: Closing down on glyphosate inhibition—with a new structure for  drug discovery. Murtaza F. Alibhai, et al. Proc Natl Acad Sci U S A. 2001 Mar 13;98(6):2944-2946. PMC33334, SF1

Caption: Among enzyme inhibitors used in agriculture, glyphosate (N-phosphomethyl glycine) is remarkable. A nonselective herbicide discovered in 1970 by a group of scientists at Monsanto led by Dr. John Franz (), glyphosate, since first commercialization under the trade name Roundup, has been used globally as a safe and effective means of weed control. The discovery of glyphosate's herbicidal activity was not quite serendipity, but instead resulted from a synthetic strategy based on the hypothesis that the weak herbicidal activities of related compounds derived from the possibility of their similar metabolic fate (). Nevertheless, the initial discovery by greenhouse screening has been followed by intensive biochemical studies that have now led to nearly complete understanding of glyphosate's mode of action. In 1972, scientists at Monsanto led by Dr. E. Jaworski observed () that application of glyphosate resulted in the inhibition of aromatic amino acid biosynthesis in plants. In 1980, Professor N. Amrhein and coworkers () identified its target enzyme from the shikimate pathway (): 5-enolpyruvoylshikimate-3-phosphate synthase (EPSPS; EC 2.5.1.19). EPSPS is a key enzyme involved in aromatic amino acid biosynthesis (). The enzyme catalyzes an unusual reaction, wherein the enolpyruvoyl group from phosphoenol pyruvate (PEP) is transferred to the 5-hydroxyl of shikimate-3-phosphate (S3P) to form the products 5-enolpyruvylshikimate-3-phosphate (EPSP) and inorganic phosphate (Pi). The only other enzyme known to catalyze carboxyvinyl transfer by using PEP is UDP-N-acetylglucosamine enolpyruvyl transferase (MurA), which catalyzes the first committed step in the biosynthesis of the peptidoglycan layer of the bacterial cell. In the case of EPSPS, the reaction proceeds through a tetrahedral intermediate (Scheme ) formed from S3P and PEP (). Inhibition of EPSPS by glyphosate has been shown to proceed through the formation of an EPSPS-S3P-glyphosate ternary complex and the binding is ordered with glyphosate binding to the enzyme only after the formation of a binary EPSPS-S3P complex. Binding of glyphosate to EPSPS has been shown to be competitive with PEP and uncompetitive with respect to S3P (). What makes glyphosate a remarkable inhibitor and herbicide? Glyphosate is a relatively simple molecule—an N-methyl phosphonate derivative of glycine with a chemical structure not unlike that of the universal high energy phosphoryl-transfer agent PEP. Despite this, glyphosate retains exquisite specificity for EPSPS and is not known to appreciatively inhibit any other enzyme, even MurA ().
